MNXR154373: reaction in the MetaNetX namespace

Reaction: Apo[acp] + (R)-4'-phosphopantetheine = Holo[acp] + H2O
Not balanced or not checked.
Compounds:
- Apo[acp] (MNXM1092493; biggM:aacp)
- (R)-4'-phosphopantetheine (MNXM373; chebi:61723), C11H21N2O7PS, charge -2, SMILES CC(C)(COP(=O)([O-])[O-])[C@@H](O)C(=O)NCCC(=O)NCCS
- Holo[acp] (MNXM1093092; biggM:hacp)
- H2O (WATER; mnx:WATER), H2O, charge 0, SMILES [H]O[H]

The same reaction in each source database:
- BiGG ACPPD: 2 H+ + Pantetheine 4'-phosphate + Apo[acp] = H2O H2O + Holo[acp]
